References for The Chloroplast Envelope Protein Translocase (CEPT or Tic-Toc) Family (TC 3.A.9)

and Nakai M. (2015). The TIC complex uncovered: The alternative view on the molecular mechanism of protein translocation across the inner envelope membrane of chloroplasts. Biochim Biophys Acta. 1847(9):957-67.
Agarraberes, F.A. and J.F. Dice. (2001). Protein translocation across membranes. Biochim. Biophys. Acta 1513: 1-24.
Andres C., Agne B. and Kessler F. (2010). The TOC complex: preprotein gateway to the chloroplast. Biochim Biophys Acta. 1803(6):715-23.
Balsera, M., J. Soll, and B.B. Buchanan. (2010). Redox extends its regulatory reach to chloroplast protein import. Trends Plant Sci. 15: 515-521.
Bauer, J., K. Chen, A. Hiltbunner, E. Wehrli, M. Eugster, D. Schnell, and F. Kessler. (2000). The major protein import receptor of plastids is essential for chloroplast biogenesis. Nature 403: 203-207.
Becker, T., M. Jelic, A. Vojta, A. Radunz, J. Soll, and E. Schleiff. (2004). Preprotein recognition by the Toc complex. EMBO J. 23: 520-530.
Bölter, B., J. Soll, A. Schulz, S. Hinnah, and R. Wagner. (1998). Origin of a chloroplast protein importer. Proc. Natl. Acad. Sci. USA 95: 15831-15836.
Chen, X. and D.J. Schnell. (1999). Protein import into chloroplasts. Trends Cell Biol. 9: 222-227.
Chen, Z., X. Wang, S. Li, J. Yao, Z. Shao, and D. Duan. (2019). Verification of the Translocon and its Localization in the Chloroplast Membrane in Diatoms. Int J Mol Sci 20:.
Cline, K. (2000). Gateway to the chloroplast. Nature 403: 148-149.
Cline, K. and R. Henry. (1996). Import and routing of nucleus-encoded chloroplast proteins. Annu. Rev. Cell Dev. Biol. 12: 1-26.
Dabney-Smith, C., P.W.J. van den Wijngaard, Y. Treece, W.J. Vredenberg, and B.D. Bruce. (1999). The C-terminus of a chloroplast precursor modulates its interaction with the translocation apparatus and PIRAC. J. Biol. Chem. 274: 1-9.
Day, P.M. and S.M. Theg. (2018). Evolution of protein transport to the chloroplast envelope membranes. Photosynth Res. [Epub: Ahead of Print]
Ertel, F., O. Mirus, R. Bredemeier, S. Moslavac, T. Becker, and E. Schleiff. (2005). The evolutionarily related β-barrel polypeptide transporters from Pisum sativum and Nostoc PCC7120 contain two distinct functional domains. J. Biol. Chem. 280: 28281-28289.
Fulgosi, H. and J. Soll. (2002). The chloroplast protein import receptors Toc34 and Toc159 are phosphorylated by distinct protein kinases. J. Biol. Chem. 277: 8934-8940.
Gould, S.B., E. Fan, F. Hempel, U.G. Maier, and R.B. Klösgen. (2007). Translocation of a phycoerythrin α subunit across five biological membranes. J. Biol. Chem. 282: 30295-30302.
Heins, L., A. Mehrle, R. Hemmler, R. Wagner, M. Küchler, F. Hörmann, D. Sveshnikov, and J. Soll. (2002). The preprotein conducting channel at the inner envelope membrane of plastids. EMBO. J. 21: 2616-2625.
Hinnah, S.C., R. Wagner, N. Sveshnikova, R. Harrer, and J. Soll. (2002). The chloroplast protein import channel Toc75: pore properties and interaction with transit peptides. Biophys. J. 83: 899-911.
Jelic, M., N. Sveshnikova, M. Motzkus, P. Hörth, J. Soll, and E. Schleiff. (2002). The chloroplast import receptor Toc34 functions as preprotein-regulated GTPase. Biol Chem 383: 1875-1883.
Jin, Z., L. Wan, Y. Zhang, X. Li, Y. Cao, H. Liu, S. Fan, D. Cao, Z. Wang, X. Li, J. Pan, M.Q. Dong, J. Wu, and Z. Yan. (2022). Structure of a TOC-TIC supercomplex spanning two chloroplast envelope membranes. Cell 185: 4788-4800.e13.
Küchler, M., S. Decker, F. Hörmann, J. Soll, and L. Heins. (2002). Protein import into chloroplasts involves redox-regulated proteins. EMBO. J. 21: 6136-6145.
Kessler, F. and G. Blobel. (1996). Interaction of the protein import and folding machineries in the chloroplast. Proc. Natl. Acad. Sci. USA 93: 7684-7689.
Kikuchi S., Oishi M., Hirabayashi Y., Lee DW., Hwang I. and Nakai M. (2009). A 1-megadalton translocation complex containing Tic20 and Tic21 mediates chloroplast protein import at the inner envelope membrane. Plant Cell. 21(6):1781-97.
Kikuchi, S., J. Bédard, M. Hirano, Y. Hirabayashi, M. Oishi, M. Imai, M. Takase, T. Ide, and M. Nakai. (2013). Uncovering the protein translocon at the chloroplast inner envelope membrane. Science 339: 571-574.
Kikuchi, S., T. Hirohashi, and M. Nakai. (2006). Characterization of the preprotein translocon at the outer envelope membrane of chloroplasts by blue native PAGE. Plant Cell Physiol. 47: 363-371.
Kouranov, A. and D.J. Schnell. (1996). Protein translocation at the envelope and thylakoid membranes of chloroplasts. J. Biol. Chem. 271: 31009-31012.
Kouranov, A., X. Chen, B. Fuks, and D.J. Schnell. (1998). Tic20 and Tic22 are new components of the protein import apparatus at the chloroplast inner envelope membrane. J. Cell Biol. 143: 991-1002.
Kovács-Bogdán, E., J. Soll, and B. Bölter. (2010). Protein import into chloroplasts: the Tic complex and its regulation. Biochim. Biophys. Acta. 1803: 740-747.
Króliczewski, J., R. Bartoszewski, and B. Króliczewska. (2017). Chloroplast PetD protein: evidence for SRP/Alb3-dependent insertion into the thylakoid membrane. BMC Plant Biol 17: 213.
Lee J., Wang F. and Schnell DJ. (2009). Toc receptor dimerization participates in the initiation of membrane translocation during protein import into chloroplasts. J Biol Chem. 284(45):31130-41.
Lübeck, J., J. Soll, M. Akita, E. Nielsen, and K. Keegstra. (1996). Topology of IEP110, a component of the chloroplastic protein import machinery present in the inner envelope membrane. EMBO J. 15: 4230-4238.
Oh YJ. and Hwang I. (2015). Targeting and biogenesis of transporters and channels in chloroplast envelope membranes: Unsolved questions. Cell Calcium. 58(1):122-30.
Rolland, V., B.D. Rae, and B.M. Long. (2017). Setting sub-organellar sights: accurate targeting of multi-transmembrane-domain proteins to specific chloroplast membranes. J Exp Bot 68: 5013-5016.
Schleiff, E., J. Soll, M. Küchler, W. Kühlbrandt, and R. Harrer. (2003). Characterization of the translocon of the outer envelope of chloroplasts. J. Cell Biol. 160: 541-551.
Schleiff, E., M. Jelic, and J. Soll. (2003). A GTP-driven motor moves proteins across the outer envelope of chloroplasts. Proc. Natl. Acad. Sci. USA 100: 4604-4609.
Schnell, D.J., F. Kessler, and G. Blobel. (1994). Isolation of components of the chloroplast protein import machinery. Science 266: 1007-1012.
Soll, J. (2002). Protein import into chloroplasts. Curr. Opin. Plant Biol. 5: 529-535.
Teng, Y.S., Y.S. Su, L.J. Chen, Y.J. Lee, I. Hwang, and H.M. Li. (2006). Tic21 is an essential translocon component for protein translocation across the chloroplast inner envelope membrane. Plant Cell 18: 2247-2257.
Tranel, P.J. and K. Keegstra. (1996). A novel, bipartite transit peptide targets OEP75 to the outer membrane of the chloroplastic envelope. Plant Cell 8: 2093-2104.
Tu, S.L., L.J. Chen, M.D. Smith, Y.S. Su, D.J. Schnell, and H.M. Li. (2004). Import pathways of chloroplast interior proteins and the outer-membrane protein OEP14 converge at Toc75. Plant Cell 16: 2078-2088.
van den Wijngaard, P.W.J. and W.J. Vredenberg. (1999). The envelope anion channel involved in chloroplast protein import is associated with Tic110. J. Biol. Chem. 274: 25201-25204.
van den Wijngaard, P.W.J., C. Dabney-Smith, B.D. Bruce, and W.J. Vredenberg. (1999). The mechanism of inactivation of a 50-pS envelope anion channel during chloroplast protein import. Biophys. J. 77: 1-7.
Viana, A.A., M. Li, and D.J. Schnell. (2010). Determinants for stop-transfer and post-import pathways for protein targeting to the chloroplast inner envelope membrane. J. Biol. Chem. 285: 12948-12960.
Vojta, A., M. Alavi, T. Becker, F. Hörmann, M. Küchler, J. Soll, R. Thomson, and E. Schleiff. (2004). The protein translocon of the plastid envelopes. J. Biol. Chem. 279: 21401-21405.
Vothknecht, U.C. and J. Soll. (2002). Chloroplast quest: a journey from the cytosol into the chloroplast and beyond. Revs. Physiol., Biochem. and Pharmacol. 145: 183-222.
Wallas, T.R., M.D. Smith, S. Sanchez-Nieto, and D.J. Schnell. (2003). The roles of toc34 and toc75 in targeting the toc159 preprotein receptor to chloroplasts. J. Biol. Chem. 278: 44289-44297.